MNXR99275: Beta oxidation fatty acid

Reaction: decanoyl-CoA (MNXM1092836) + NADH (MNXM10) + acetyl-CoA (MNXM1104266) = C12:1 fatty acyl-coa, derived from C18:1 (MNXM162821) + CoA (MNXM727276) + NAD(+) (MNXM8) + H2O (WATER)
Not balanced or not checked.
Compounds:
- decanoyl-CoA (MNXM1092836; chebi:61430), C31H50N7O17P3S, charge -4, SMILES CCCCCCCCCC(=O)SCCNC(=O)CCNC(=O)[C@H](O)C(C)(C)COP(=O)([O-])OP(=O)([O-])OC[C@H]1O[C@@H](N2C=NC3=C2N=CN=C3N)[C@H](O)[C@@H]1OP(=O)([O-])[O-]
- NADH (MNXM10; chebi:57945), C21H27N7O14P2, charge -2, SMILES NC(=O)C1=CN([C@@H]2O[C@H](COP(=O)([O-])OP(=O)([O-])OC[C@H]3O[C@@H](N4C=NC5=C4N=CN=C5N)[C@H](O)[C@@H]3O)[C@@H](O)[C@H]2O)C=CC1
- acetyl-CoA (MNXM1104266; chebi:57288), C23H34N7O17P3S, charge -4, SMILES CC(=O)SCCNC(=O)CCNC(=O)[C@H](O)C(C)(C)COP(=O)([O-])OP(=O)([O-])OC[C@H]1O[C@@H](N2C=NC3=C2N=CN=C3N)[C@H](O)[C@@H]1OP(=O)([O-])[O-]
- C12:1 fatty acyl-coa, derived from C18:1 (MNXM162821; biggM:c121_3Ecoa)
- CoA (MNXM727276; chebi:57287), C21H32N7O16P3S, charge -4, SMILES CC(C)(COP(=O)([O-])OP(=O)([O-])OC[C@H]1O[C@@H](N2C=NC3=C2N=CN=C3N)[C@H](O)[C@@H]1OP(=O)([O-])[O-])[C@@H](O)C(=O)NCCC(=O)NCCS
- NAD(+) (MNXM8; chebi:57540), C21H26N7O14P2, charge -1, SMILES NC(=O)C1=CC=C[N+]([C@@H]2O[C@H](COP(=O)([O-])OP(=O)([O-])OC[C@H]3O[C@@H](N4C=NC5=C4N=CN=C5N)[C@H](O)[C@@H]3O)[C@@H](O)[C@H]2O)=C1
- H2O (WATER; mnx:WATER), H2O, charge 0, SMILES [H]O[H]

The same reaction in each source database:
- BiGG FAOXC121_3Em (Beta oxidation fatty acid): Acetyl-CoA + H+ + Nicotinamide adenine dinucleotide - reduced + Decanoyl-CoA (n-C10:0CoA) = Coenzyme A + H2O H2O + Nicotinamide adenine dinucleotide + C12:1 fatty acyl-coa, derived from C18:1
- BiGG FAOXC121_3Zm (Beta oxidation fatty acid): Acetyl-CoA + H+ + Nicotinamide adenine dinucleotide - reduced + Decanoyl-CoA (n-C10:0CoA) = Coenzyme A + H2O H2O + Nicotinamide adenine dinucleotide + C12:1 fatty acyl-coa, derived from C18:1
